SynGO synapse annotation of MAGI3
Organism: Gallus gallus
Type: Gene Ontology causal activity model
Rationale: Fig. 8; MAGI3 is concentrated on IPL sublaminae 2 and 4 were cone bipolar axons made synapses onto amacrine or ganglion dendrites. Hovewer the images do not tell us if MAGI3 is a presynaptic or a postsynaptic protein. The data only indicate that MAGI3 is a "synaptic" protein. Literal "Double-label immunohistochemistry revealed that MAGI-2 and MAGI-3-rich sublaminae are nonoverlapping, indicating that MAGI-2 and MAGI-3 are present in distinct synapses.Confocal images suggested that MAGI-2 and Sidekick-2 were present in the same synaptic puncta, as were MAGI-3 and Dscam (Fig. 8b,c,)". Experimental description: Literal from M&M "Retinal cells were dissociated from embryonic chicks at E16."

Annotated activities:
1. activity of MAGI3 [PMID 20219992]
   occurs in: synapse (part of retina) [PMID 20219992]

Gene products: MAGI3